Study design and MR strategy
Unveiling the Relationship Between Oral Microbiota and Alzheimer's Disease: A Genetic Instrumental Variable Analysis via Mendelian Randomization. Zhichao Li, et al. Brain Behav. 2025 Aug;15(8). PMC12321961, F1

Overview of study design and MR strategy. The solid line illustrates the direct pathway through which genetic variation acts as an instrument for the risk factor under investigation. The dashed lines signify potential causal associations between variables that could undermine the MR hypothesis. (1) Assumption 1, which posits strong associations between the IVs and OM; (2) Assumption 2, which asserts that the IVs are unrelated to confounding factors; (3) Assumption 3, which states that the IVs influence AD solely through OM. AD, Alzheimer's Disease; GWAS, Genome‐Wide Association Study; IVS, instrumental variables; IVW, inverse‐variance weighted; MR, Mendelian Randomization; OM, Oral Microbiota; SNPs: Single nucleotide polymorphisms
